PTEN: innate immunity interactions
Curated in InnateDB. Organism: Homo sapiens.

CTNNB1 physically interacts with PTEN (physical interaction). coimmunoprecipitation, epithelial cell, pancreatic ductal carcinoma cell, PMID 16219695
EZH2 interacts with PTEN (physical association; PTEN dna). chromatin immunoprecipitation assay, eosinophilic leukemia cell line, PMID 25955299
PTEN interacts with IRF3 (physical association). anti bait coimmunoprecipitation, epithelial cell, embryonic kidney cell line, PMID 26692175
PTEN interacts with POLR2F (transcriptional regulation; PTEN dna). chromatin immunoprecipitation assay, lymphocyte, Burkitt lymphoma cell line, PMID 23994473
PTEN interacts with PPP1CA (physical association). coimmunoprecipitation, epithelial cell of lung, lung adenocarcinoma cell line, PMID 17274640; affinity chromatography technology, PMID 17274640
Phosphorylation of IRF3 by PTEN (dephosphorylation reaction; PTEN as enzyme, IRF3 as enzyme target). protein phosphatase assay, PMID 26692175